Category: Chromosome 22q11.2 Deletion Syndrome, Distal
Organism: Homo sapiens
Source: DisGeNet, disease

Members (3):
1. BCR, CRKL, MAPK1